UMP biosynthesis via de novo pathway in Escherichia coli O9:H4 (strain HS)

Class: Pyrimidine metabolism

Sub-pathway: (S)-dihydroorotate from bicarbonate
Step 2 of 3: Aspartate carbamoyltransferase catalytic subunit, gene pyrB (EcHS_A4501), UniProt A8A803, EC 2.1.3.2
  carbamoyl phosphate + L-aspartate = N-carbamoyl-L-aspartate + phosphate + H(+) [RHEA:20013]
  Function: Catalyzes the condensation of carbamoyl phosphate and aspartate to form carbamoyl aspartate and inorganic phosphate, the committed step in the de novo pyrimidine nucleotide biosynthesis pathway.
  Evidence for the pathway: by sequence model
Step 3 of 3: Dihydroorotase, gene pyrC (EcHS_A1185), UniProt A7ZZ20, EC 3.5.2.3
  (S)-dihydroorotate + H2O = N-carbamoyl-L-aspartate + H(+) [RHEA:24296]
  Cofactors: Zn(2+)
  Function: Catalyzes the reversible cyclization of carbamoyl aspartate to dihydroorotate.
  Evidence for the pathway: by sequence model

Sub-pathway: orotate from (S)-dihydroorotate (quinone route)
Step 1 of 1: Dihydroorotate dehydrogenase (quinone), gene pyrD (EcHS_A1054), UniProt A7ZYP7, EC 1.3.5.2
  (S)-dihydroorotate + a quinone = orotate + a quinol [RHEA:30187]
  Cofactors: FMN
  Location: Cell membrane; Peripheral membrane protein
  Function: Catalyzes the conversion of dihydroorotate to orotate with quinone as electron acceptor.
  Evidence for the pathway: by sequence model

Sub-pathway: UMP from orotate
Step 1 of 2: Orotate phosphoribosyltransferase, gene pyrE (EcHS_A3851), UniProt A8A6A4, EC 2.4.2.10
  orotidine 5'-phosphate + diphosphate = orotate + 5-phospho-alpha-D-ribose 1-diphosphate [RHEA:10380]
  Cofactors: Mg(2+)
  Evidence for the pathway: by sequence model
Step 2 of 2: Orotidine 5'-phosphate decarboxylase, gene pyrF (EcHS_A1393), UniProt A7ZZM0, EC 4.1.1.23
  orotidine 5'-phosphate + H(+) = UMP + CO2 [RHEA:11596]
  Evidence for the pathway: by sequence model
